Class: protein

Members:
SGT1 assembly cochaperone of MIS12 kinetochore complex: SUGT1 (SGT1 assembly cochaperone of MIS12 kinetochore complex)

Target family: Kinetochore proteins